# formaldehyde transketolase
EC 2.2.1.3
Class: Transferases > Transferring aldehyde or ketonic groups > Transketolases and transaldolases
Systematic name: D-xylulose-5-phosphate:formaldehyde glycolaldehydetransferase
Also called: dihydroxyacetone synthase

[Reaction]
- D-xylulose 5-phosphate + formaldehyde = D-glyceraldehyde 3-phosphate + glycerone

[Reactions in KEGG]
- D-Xylulose 5-phosphate + Thiamin diphosphate <=> alpha,beta-Dihydroxyethyl-TPP + D-Glyceraldehyde 3-phosphate (R06861)
- alpha,beta-Dihydroxyethyl-TPP + Formaldehyde <=> Thiamin diphosphate + Glycerone (R06862)
- D-Xylulose 5-phosphate + Formaldehyde <=> D-Glyceraldehyde 3-phosphate + Glycerone (R01440)

[Substrates]
- D-xylulose 5-phosphate; formaldehyde

[Products]
- D-glyceraldehyde 3-phosphate; glycerone

[Pathways]
- Methane metabolism (map00680)
- Metabolic pathways (map01100)
- Microbial metabolism in diverse environments (map01120)

[Comment]
- A thiamine-diphosphate protein. Not identical with EC 2.2.1.1 transketolase. Also converts hydroxypyruvate and formaldehyde into glycerone and CO2.

[Orthologs]
- dihydroxyacetone synthase (DAS, K17100)

[History]
- EC 2.2.1.3 created 1984

[References]
- Bystrykh LV et al. [Separation of transketolase and dihydroxyacetone synthase from methylotrophic yeasts] Dokl Akad Nauk SSSR 258:499-501 (1981) PMID:7249920
- Kato N et al. Purification and properties of a transketolase responsible for formaldehyde fixation in a methanol-utilizing yeast, candida boidinii (Kloeckera sp.) No. 2201. Biochim Biophys Acta 715:143-50 (1982) PMID:7074134
- Waites MJ and Quayle JR. The interrelation transketolase and dihydroxyacetone synthase activities in the methylotrophic yeast Candida boidinii. J Gen Microbiol 124:309-16 (1981) PMID:6276498
